H2O + Globotriaosylceramide <=> D-Galactose + Lactosylceramide
KEGG reaction R05961

## Equation
H2O + Globotriaosylceramide <=> D-Galactose + Lactosylceramide

## Compounds
  H2O (C00001, H2O)
  D-Galactose (C00124, C6H12O6)

## Pathways
  Glycosphingolipid biosynthesis - globo and isoglobo series (map00603)
  Metabolic pathways (map01100)

## Enzymes
  alpha-galactosidase (EC 3.2.1.22)
  Deleted entry (EC 3.2.1.47)

## Orthologs
  alpha-galactosidase (GLA, K01189): human GLA
  alpha-galactosidase (melA, K07406): E. coli melA
  alpha-galactosidase (galA, rafA, K07407): Arabidopsis AT3G56310, AGAL2, AGAL1

## Comment
  Same as: R03618

## Cross-references
  RHEA: 21115
